# RPEL1
Type: protein
Organism: Homo sapiens
Identifier: Q2QD12
Protein name: Ribulose-phosphate 3-epimerase-like protein 1

Targets:
RPEL1 up-regulates the quantity of D-xylulose 5-phosphate(2-) (small molecule) by chemical modification. PMID 34775382
RPEL1 down-regulates the quantity of D-ribulose 5-phosphate (small molecule) by chemical modification. PMID 34775382